Benzthiazide Drug Metabolism Action Pathway (PW144679)

Organism: Homo sapiens
Category: Drug Action

Compounds and other labels in the diagram
Benzthiazide